ModelSEED biochemistry: reactions without an EC number (Secondary Database) (part 8 of 15)

2686 reactions.

rxn11213 | 3-dehydroquinate dehydratase | 5-Dehydroquinate => H2O + 5-Dehydroshikimate | dG'0 -8.4 +/- 0.5 kcal/mol (eQuilibrator)
rxn11215 | beta-glucosidase A | H2O + gentobiose <=> 2 beta-D-Glucose | not balanced as written (CPDFORMERROR)
rxn11217 | phosphatidate cytidylyltransferase | CTP + acylglycerol 3-phosphate <=> PPi + CDP-acylglycerol | not balanced as written (CPDFORMERROR)
rxn11218 | N5-carboxyethyl-ornithine synthase | NADPH + Pyruvate + L-Lysine <=> H2O + NADP + N6-(L-1-carboxyethyl)-L-lysine | not balanced as written (CPDFORMERROR)
rxn11219 | spontaneous reaction | O2 + ALCTT <=> CO2 + DTYL | dG'0 -4.6 +/- 1.3 kcal/mol (Group contribution); not balanced as written (MI:H:-1/O:-2|CI:1)
rxn11220 | Spontaneous conversion | 1-Pyrroline-5-carboxylate => L-Glutamate5-semialdehyde | BiGG U66, U67; not balanced as written (MI:H:-3/O:-1|CI:-1)
rxn11223 | dihydrodipicolinate reductase | NADP + delta1-Piperideine-6-L-carboxylate => NADPH + H+ + Dihydrodipicolinate | not balanced as written (MI:C:-1/H:1/O:-2|CI:1)
rxn11224 | purine-nucleoside phosphorylase | Phosphate + Deoxyguanosine => Guanine + Ribose 1-phosphate | not balanced as written (MI:O:1)
rxn11225 | purine-nucleoside phosphorylase | Phosphate + Deoxyinosine => HYXN + Ribose 1-phosphate | not balanced as written (MI:O:1)
rxn11231 | 3-oxoacyl-[acyl-carrier-protein] synthase III | Acetyl-CoA + ACP <=> CoA + Acyl-[acyl-carrier protein] | not balanced as written (MI:C:-10/H:-20/N:-2/O:-7/P:-1/R:1|CI:2)
rxn11242 | heptaprenyl diphosphate synthase component II | 4 Isopentenyldiphosphate + Farnesyldiphosphate <=> 4 PPi + trans-heptaprenyl diphosphate | also called prenyl transferase; not balanced as written (CPDFORMERROR)
rxn11247 | 1,4-Dihydroxy-2-naphthoate heptaprenyltransferase | 1-4-Dihydroxy-2-naphthoate + trans-heptaprenyl diphosphate <=> CO2 + PPi + 2dmmq7 | not balanced as written (CPDFORMERROR)
rxn11255 | UDP-N-acetylglucosamine--N-acetylmuramyl-(pentapeptide) pyrophosphoryl-undecaprenol N-acetylglucosamine transferase | UDP-N-acetylglucosamine + N-acetylmuramoyl-L-alanyl-D-glutamyl-L-lysyl-D-alanyl-D-alanine-diphosphoundecaprenol <=> UDP + N-acetylmuramoyl-(N-acetyl-D-glucosamine)-L-alanyl-D-glutamyl-L-lysyl-D-alanyl-D-alanine-diphosphoundecaprenol | not balanced as written (CPDFORMERROR)
rxn11257 | NADH oxidase | NADH + O2 + H+ => H2O + NAD | not balanced as written (MI:O:-1)
rxn11258 | para-aminobenzoate synthetase component II | L-Glutamine + Chorismate => Pyruvate + L-Glutamate + H+ + ABEE | also called para-aminobenzoate synthase component I
rxn11259 | pyrimidine-nucleoside phosphorylase | Phosphate + Deoxycytidine => Cytosine + Ribose 1-phosphate | not balanced as written (MI:O:1)
rxn11260 | pyrimidine-nucleoside phosphorylase | Phosphate + Thymidine => Thymine + Ribose 1-phosphate | not balanced as written (MI:O:1)
rxn11261 | CDP-diacylglycerol-phosphate phosphatidyltransferase | Glycerol-3-phosphate + CDP-acylglycerol <=> CMP + lysophosphatidylglycerol 1-phosphate | not balanced as written (CPDFORMERROR)
rxn11267 | ribose-phosphate pyrophosphokinase | ribose-5-phosphate + dATP <=> H+ + PRPP + dAMP | dG'0 -1.2 +/- 1.6 kcal/mol (dGPredictor)
rxn11274 | pyruvate carboxylase | H2O + ATP + CO2 + Pyruvate <=> ADP + Phosphate + Oxaloacetate + 2 H+
rxn11279 | riboflavin synthase alpha chain | Phosphate + 2 6-7-Dimethyl-8--1-D-ribityllumazine => 5-Amino-6--5-phosphoribitylaminouracil + 4--1-D-Ribitylamino-5-aminouracil | not balanced as written (MI:C:8/H:6/O:1)
rxn11284 | S-Adenosylmethionine-2-DMK methyltransferase | S-Adenosyl-L-methionine + H+ + 2dmmq7 <=> S-Adenosyl-homocysteine + Menaquinol | not balanced as written (CI:-2)
rxn11285 | uridine phosphorylase | Phosphate + Deoxyuridine => Uracil + Ribose 1-phosphate | not balanced as written (MI:O:1)
rxn11287 | 4-oxalocrotonate tautomerase | 2-oxo-4-hexenediote <=> 2-oxo-3-hexenodiote | not balanced as written (CPDFORMERROR)
rxn11288 | aldose 1-epimerase | Xylose <=> beta-D-Xylose | dG'0 -2.5 +/- 0.7 kcal/mol (eQuilibrator)
rxn11289 | aldose 1-epimerase | L-Arabinose <=> beta-L-Arabinose | dG'0 0.7 +/- 0.1 kcal/mol (openTECR)
rxn11290 | aldose 1-epimerase | LACT <=> beta-Lactose | dG'0 -0.8 +/- 0.7 kcal/mol (eQuilibrator)
rxn11292 | beta-1,4-xylosidase | H2O + 1,4-beta-D-Xylan <=> 2 Xylose | not balanced as written (MI:C:5/H:10/O:5/R:-2)
rxn11293 | beta-1,4-xylosidase | H2O + Xylobiose <=> 2 Xylose
rxn11294 | 2,3,4,5-tetrahydropyridine-2-carboxylate N-succinyltransferase | Succinyl-CoA + delta1-Piperideine-6-L-carboxylate => CoA + N-Succinyl-L-2-amino-6-oxopimelate | not balanced as written (MI:C:1/H:1/O:3|CI:-1)
rxn11295 | protein biosynthesis | 430.6 ATP + 3.6 L-Glutamate + 9.2 Glycine + 8.6 L-Alanine + 7.2 L-Lysine + 3.1 L-Aspartate + 4.1 L-Arginine + 6.4 L-Glutamine + 5.1 L-Serine + 2.5 L-Methionine + 1.7 L-Tryptophan + 3.8 L-Phenylalanine + 2.7 L-Tyrosine + 3.4 L-Cysteine + 8.7 L-Leucine + 1.5 L-Histidine + 3.5 L-Proline + 5.9 L-Asparagine + 7.2 L-Valine + 5.6 L-Threonine + 6.1 L-Isoleucine <=> 430.6 ADP + 430.6 Phosphate + 100 PROT | not balanced as written (CPDFORMERROR)
rxn11296 | DNA biosynthesis | 337.2 ATP + 17.7 dCMP + 32.3 dAMP + 17.7 dGMP + 32.3 dTMP <=> 337.2 ADP + 337.2 Phosphate + 100 DNA | not balanced as written (MI:C:517.700/H:1404.900/N:-367.700/O:937.200/P:100/R:300|CI:-337.200)
rxn11297 | RNA biosynthesis | 240 ATP + 26.2 AMP + 20 CMP + 21.6 UMP + 32.2 GMP <=> 240 ADP + 240 Phosphate + 100 RNA | not balanced as written (MI:C:541.600/H:1261.600/N:-395.200/O:1344.600/P:200/R:300|CI:-440)
rxn11298 | Lipid biosynthesis | 18.9 Phosphatidylglycerol + 4 Glcbeta1->3acyl2Gro + 42.5 Cardiolipin + 30.3 Diglucosyl-diacylglycerol + 4.3 lysophosphatidylglycerol <=> 100 LIP | not balanced as written (CPDFORMERROR)
rxn11301 | rll_494 | 5.5 UDP-glucose + UDP-galactose + 5.6 dTDP-rhamnose <=> 6.5 UDP + 5.6 dTDP + POLYS | not balanced as written (CPDFORMERROR)
rxn11302 | rll_495 | ATP + 7 NAD + 7 CoA + 7 FAD + myristic <=> 7 NADH + PPi + AMP + 7 Acetyl-CoA + 7 H+ + 7 FADH2 | not balanced as written (CPDFORMERROR)
rxn11303 | rll_496 | 12 NADPH + 12 H+ + 6 Malonyl-acyl-carrierprotein- + Acyl-[acyl-carrier protein] <=> 6 H2O + 12 NADP + 6 CO2 + Myristoyl-ACP + 6 ACP | not balanced as written (MI:C:10/H:20/N:2/O:7/P:1/R:-1|CI:-2)
rxn11304 | rll_497 | 11 NADPH + 11 H+ + 6 Malonyl-acyl-carrierprotein- + Acyl-[acyl-carrier protein] <=> 6 H2O + 11 NADP + 6 CO2 + 6 ACP + tetradecenoyl-[acyl-carrier protein] | not balanced as written (CPDFORMERROR)
rxn11305 | rll_498 | ATP + 8 NAD + 8 CoA + 8 FAD + Palmitate => 8 NADH + PPi + AMP + 8 Acetyl-CoA + 8 H+ + 8 FADH2 | not balanced as written (MI:H:18/O:7)
rxn11306 | rll_499 | 14 NADPH + 14 H+ + 7 Malonyl-acyl-carrierprotein- + Acyl-[acyl-carrier protein] <=> 7 H2O + 14 NADP + 7 CO2 + hexadecanoyl-acp + 7 ACP | not balanced as written (MI:C:10/H:19/N:2/O:7/P:1/R:-1|CI:-2)
rxn11307 | rll_500 | 13 NADPH + 13 H+ + 7 Malonyl-acyl-carrierprotein- + Acyl-[acyl-carrier protein] <=> 7 H2O + 13 NADP + 7 CO2 + 7 ACP + hexadecenoyl-[acyl-carrier protein] | not balanced as written (MI:C:-1/H:-1/R:-1)
rxn11308 | rll_501 | ATP + 9 NAD + 9 CoA + 9 FAD + ocdca => 9 NADH + PPi + AMP + 9 Acetyl-CoA + 9 H+ + 9 FADH2 | not balanced as written (MI:H:20/O:8)
rxn11309 | rll_502 | 16 NADPH + 16 H+ + 8 Malonyl-acyl-carrierprotein- + Acyl-[acyl-carrier protein] <=> 8 H2O + 16 NADP + 8 CO2 + 8 ACP + Stearoyl-[acyl-carrier protein] | not balanced as written (MI:C:10/H:19/N:2/O:7/P:1/R:-1|CI:-2)
rxn11310 | rll_503 | 15 NADPH + 15 H+ + 8 Malonyl-acyl-carrierprotein- + Acyl-[acyl-carrier protein] <=> 8 H2O + 15 NADP + 8 CO2 + 8 ACP + Octadecenoyl-ACP | not balanced as written (MI:C:10/H:19/N:2/O:7/P:1/R:-1|CI:-1)
rxn11311 | rll_506 | Octadecenoyl-ACP <=> 11,12-methylene-octadecanoyl-[acyl-carrier protein] | not balanced as written (CPDFORMERROR)
rxn11312 | rll_509 | D-Aspartate + N-acetylmuramoyl-(N-acetyl-D-glucosamine)-L-alanyl-D-glutamyl-L-lysyl-D-alanyl-D-alanine-diphosphoundecaprenol <=> L-Alanine + Bactoprenyl diphosphate + PG | not balanced as written (CPDFORMERROR)
rxn11313 | rll_510 | 15 H2O + Glycerol-3-phosphate + 15 Phosphatidylglycerol <=> 15 1,2-Diacyl-sn-glycerol + (glycerol phosphate)(16) | not balanced as written (CPDFORMERROR)
rxn11314 | rll_511 | 9.76 UDP-galactose + 6.08 D-Alanine + (glycerol phosphate)(16) <=> 9.76 UDP + D-alanyl-D-galactosyl-poly(glycerol phosphate) | not balanced as written (CPDFORMERROR)
rxn11315 | rll_512 | Diglucosyl-diacylglycerol + D-alanyl-D-galactosyl-poly(glycerol phosphate) <=> H2O + LTA | not balanced as written (CPDFORMERROR)
rxn11346 | Aminotransferase | L-Methionine + 4MOP <=> L-Leucine + 4-methylthio 2-oxobutyrate | dG'0 -2.1 +/- 0.6 kcal/mol (eQuilibrator)
rxn11347 | Aminotransferase | L-Methionine + 3MOP <=> L-Isoleucine + 4-methylthio 2-oxobutyrate
rxn11350 | dehydrogenase | H2O + NAD + Indoleacetaldehyde <=> NADH + H+ + I3A | not balanced as written (CPDFORMERROR)
rxn11351 | Indole pyruvate dehydrogenase | NADH + H+ + Indolepyruvate <=> NAD + I3L | not balanced as written (CPDFORMERROR)
rxn11352 | Glycerol-3-phosphate O-acyltransferase | Glycerol-3-phosphate + 0.0913 Myristoyl-ACP + 0.2941 hexadecanoyl-acp + 0.4359 Octadecenoyl-ACP + 0.0116 Stearoyl-[acyl-carrier protein] + 0.0061 tetradecenoyl-[acyl-carrier protein] + 0.027 hexadecenoyl-[acyl-carrier protein] + 0.1341 11,12-methylene-octadecanoyl-[acyl-carrier protein] <=> ACP + acylglycerol 3-phosphate | not balanced as written (CPDFORMERROR)
rxn11353 | Glycerol-3-phosphate O-acyltransferase | Glycerol-3-phosphate + 0.1825 Myristoyl-ACP + 0.5883 hexadecanoyl-acp + 0.8718 Octadecenoyl-ACP + 0.0231 Stearoyl-[acyl-carrier protein] + 0.0121 tetradecenoyl-[acyl-carrier protein] + 0.0539 hexadecenoyl-[acyl-carrier protein] + 0.2682 11,12-methylene-octadecanoyl-[acyl-carrier protein] <=> 1,2-diacyl-sn-glycerol 3-phosphate + 2 ACP | not balanced as written (CPDFORMERROR)
rxn11354 | phosphatidylglycerophosphatase | H2O + lysophosphatidylglycerol 1-phosphate <=> Phosphate + lysophosphatidylglycerol | not balanced as written (CPDFORMERROR)
rxn11355 | nicotinamide riboside kinase | ATP + D-Ribose + Nicotinamide <=> H2O + ADP + Nicotinamide ribonucleotide
rxn11358 | Polyprenol-monophosphomannose-synthase | GDP-mannose + DMAPP <=> GDP + M_Polyprenyl_mannose | BiGG PPMS; also called Polyprenol_monophosphomannose_synthase
rxn11359 | PPM-mycolate-synthase | mycolate (2 cyclopropanated rings) + M_Polyprenyl_mannose <=> H+ + M_PPM_mycolate___2_cyclopropanated_rings | BiGG PPMMS1; also called PPM_mycolate_synthase; not balanced as written (MI:O:-1|CI:2)
rxn11360 | PPM-mycolate-synthase | methoxy mycolate (2 cyclopropanated rings) + M_Polyprenyl_mannose <=> M_PPM_methoxy_mycolate__2_cyclopropanated_rings | BiGG PPMMS2; also called PPM_mycolate_synthase; not balanced as written (MI:H:-1/O:-1|CI:1)
rxn11361 | PPM-mycolate-synthase | methoxy mycolate (1 cyclopropanated ring) + M_Polyprenyl_mannose <=> H+ + M_PPM_methoxy_mycolate__1_cyclopropanated_ring | BiGG PPMMS3; also called PPM_mycolate_synthase; not balanced as written (CI:1)
rxn11362 | PPM-mycolate-synthase | keto mycolate (1 cyclopropanated rings) + M_Polyprenyl_mannose <=> M_PPM_keto_mycolate__1_cyclopropanated_rings | BiGG PPMMS4; also called PPM_mycolate_synthase
rxn11363 | PPM-mycolate-synthase | keto mycolate (2 cyclopropanated rings) + M_Polyprenyl_mannose <=> H+ + M_PPM_keto_mycolate__2_cyclopropanated_rings | BiGG PPMMS5; also called PPM_mycolate_synthase; not balanced as written (CI:1)
rxn11364 | trehalose-monomycolate-synthesis | H+ + Trehalose 6-phosphate + M_PPM_mycolate___2_cyclopropanated_rings <=> M_Polyprenyl_mannose + M_trehalose_mycolate_phosphate_2_cyclopropanated_rings | BiGG TMMS1; also called trehalose_monomycolate_synthesis
rxn11365 | trehalose-monomycolate-synthesis | H+ + Trehalose 6-phosphate + M_PPM_methoxy_mycolate__2_cyclopropanated_rings <=> M_Polyprenyl_mannose + M_trehalose_methoxy_mycolate_phosphate_2_cyclopropanated_rings | BiGG TMMS2; also called trehalose_monomycolate_synthesis
rxn11366 | trehalose-monomycolate-synthesis | Trehalose 6-phosphate + M_PPM_methoxy_mycolate__1_cyclopropanated_ring <=> M_Polyprenyl_mannose + M_trehalose_methoxy_mycolate_phosphate_1_cyclopropanated_ring | BiGG TMMS3; also called trehalose_monomycolate_synthesis; not balanced as written (MI:C:800)
rxn11367 | trehalose-monomycolate-synthesis | Trehalose 6-phosphate + M_PPM_keto_mycolate__1_cyclopropanated_rings <=> M_Polyprenyl_mannose + M_trehalose_keto_mycolate_phosphate_1_cyclopropanated_rings | BiGG TMMS4; also called trehalose_monomycolate_synthesis
rxn11368 | trehalose-monomycolate-synthesis | Trehalose 6-phosphate + M_PPM_keto_mycolate__2_cyclopropanated_rings <=> M_Polyprenyl_mannose + M_trehalose_keto_mycolate_phosphate_2_cyclopropanated_rings | BiGG TMMS5; also called trehalose_monomycolate_synthesis
rxn11369 | trehalose-monomycolate-phosphatase | M_trehalose_mycolate_phosphate_2_cyclopropanated_rings <=> Phosphate + M_trehalose_mycolate___2_cyclopropanated_rings | BiGG TMMP1; also called trehalose_monomycolate_phosphatase; not balanced as written (MI:H:1/O:1|CI:-1)
rxn11370 | trehalose-monomycolate-phosphatase | M_trehalose_methoxy_mycolate_phosphate_2_cyclopropanated_rings <=> Phosphate + M_trehalose_methoxy_mycolate__2_cyclopropanated_rings | BiGG TMMP2; also called trehalose_monomycolate_phosphatase; not balanced as written (MI:H:1/O:1|CI:-1)
rxn11371 | trehalose-monomycolate-phosphatase | M_trehalose_methoxy_mycolate_phosphate_1_cyclopropanated_ring <=> Phosphate + M_trehalose_methoxy_mycolate__1_cyclopropanated_ring | BiGG TMMP3; also called trehalose_monomycolate_phosphatase; not balanced as written (MI:H:1/O:4/P:1|CI:-2)
rxn11372 | trehalose-monomycolate-phosphatase | M_trehalose_keto_mycolate_phosphate_1_cyclopropanated_rings <=> Phosphate + M_trehalose_keto_mycolate__1_cyclopropanated_rings | BiGG TMMP4; also called trehalose_monomycolate_phosphatase; not balanced as written (MI:H:1/O:4/P:1|CI:-2)
rxn11373 | trehalose-monomycolate-phosphatase | M_trehalose_keto_mycolate_phosphate_2_cyclopropanated_rings <=> Phosphate + M_trehalose_keto_mycolate__2_cyclopropanated_rings | BiGG TMMP5; also called trehalose_monomycolate_phosphatase; not balanced as written (MI:H:1/O:4/P:1|CI:-2)
rxn11374 | trehalose-dimycolate-synthesis | H2O + M_trehalose_mycolate___2_cyclopropanated_rings + M_trehalose_methoxy_mycolate__2_cyclopropanated_rings <=> TRHL + trehalose dimycolate (alpha mycolate+methoxymycolate) | BiGG TDMS1; also called trehalose_dimycolate_synthesis
rxn11375 | trehalose-dimycolate-synthesis | M_trehalose_mycolate___2_cyclopropanated_rings + M_trehalose_methoxy_mycolate__1_cyclopropanated_ring <=> TRHL + trehalose dimycolate (alpha mycolate+methoxymycolate) | BiGG TDMS2; also called trehalose_dimycolate_synthesis; not balanced as written (MI:C:-800/H:1/O:-4/P:-1|CI:3)
rxn11376 | trehalose-dimycolate-synthesis | M_trehalose_mycolate___2_cyclopropanated_rings + M_trehalose_keto_mycolate__1_cyclopropanated_rings <=> TRHL + trehalose dimycolate (alpha mycolate+ketomycolate) | BiGG TDMS3; also called trehalose_dimycolate_synthesis; not balanced as written (MI:H:-1/O:-4/P:-1|CI:3)
rxn11377 | trehalose-dimycolate-synthesis | M_trehalose_mycolate___2_cyclopropanated_rings + M_trehalose_keto_mycolate__2_cyclopropanated_rings <=> TRHL + trehalose dimycolate (alpha mycolate+methoxymycolate) | BiGG TDMS4; also called trehalose_dimycolate_synthesis; not balanced as written (MI:C:-2/H:-1/O:-3/P:-1|CI:3)
rxn11378 | Butyrl-Coa-acetyl-Coa-transferase | Acetyl-CoA + H+ + Butyrate <=> Acetate + M_Butyrate_Coa | BiGG BCOA; also called Butyrl_Coa_acetyl_Coa_transferase
rxn11379 | Butyryl-CoA-hydratase | NADH + M_Butyrate_Coa <=> NAD + 3 H+ + M_Crotonyl_Coa | BiGG BUTCOAH; also called Butyryl_CoA_hydratase; not balanced as written (CI:4)
rxn11380 | 3_Hydroxybutyryl_CoA_hydratase | H2O + M_Crotonyl_Coa <=> M_3_Hydroxybutyryl_CoA
rxn11384 | 2_methylacyl_CoA_dehydrogenase | FAD + H+ + 2-Methylbutyryl-CoA <=> FADH2 + M_2Methyl_but_2_enoyl_CoA
rxn11385 | Enoyl_CoA_hydratase_1 | H2O + M_2Methyl_but_2_enoyl_CoA <=> H+ + 2-methyl-3-hydroxy-butyryl-CoA
rxn11388 | Branched_chain_amino_acid_aminotransferase_Valine | 2-Oxoglutarate + L-Valine <=> L-Glutamate + M_2_Keto_isovalerate
rxn11389 | 2_oxoisovalerate_dehydrogenase_acylating | NAD + CoA + H+ + M_2_Keto_isovalerate <=> NADH + CO2 + M_Isobutyryl_CoA
rxn11390 | 2_Methylacyl_CoA_dehydrogenase | FAD + M_Isobutyryl_CoA <=> FADH2 + M_Methylacrylyl_CoA
rxn11391 | Enoyl_CoA_hydratase_2 | H2O + M_Methylacrylyl_CoA <=> M_3_Hydroxy_isobutyryl_CoA
rxn11392 | 3_Hydroxyisobutyryl_CoA_hydrolase | H2O + M_3_Hydroxy_isobutyryl_CoA <=> CoA + 2 H+ + M_3_Hydroxy_isobutyrate
rxn11393 | 3-Hydroxyisobutyrate-dehydrogenase | NAD + M_3_Hydroxy_isobutyrate <=> NADH + H+ + M_R_Methylmalonate_semialdehyde | BiGG 3HIBUTD; also called 3_Hydroxyisobutyrate_dehydrogenase
rxn11394 | R-methylmalonate-semialdehyde-dehydrogenase-4 | NAD + CoA + M_R_Methylmalonate_semialdehyde <=> NADH + CO2 + Propionyl-CoA | BiGG MMSAD4; also called R_methylmalonate_semialdehyde_dehydrogenase_4
rxn11411 | cyclic 2,3-diphosphoglycerate hydrolase | H2O + cDPG => 2 H+ + DPG | BiGG CDPGH
rxn11544 | Hydrogenobyrinate<=>Hydrogenobyrinate a,c diamide | H2O + 2 ATP + 2 L-Glutamine + Hydrogenobyrinate <=> 2 ADP + PPi + 2 L-Glutamate + H+ + Hydrogenobyrinate diamide | also called Hydrogenobyrinate <=> Hydrogenobyrinate a,c diamide; not balanced as written (MI:-:4/H:-1|CI:-1)
rxn11545 | Precorrin3A+Oxygen<=>Precorrin3B | 0.5 O2 + H+ + Precorrin 3A <=> Precorrin 3B | BiGG PRE3A; also called Precorrin 3A + Oxygen <=> Precorrin 3B
rxn11546 | rxn11546 | Glycine => CO2 + 4 H+ + HCN | not balanced as written (CI:4)
rxn11616 | rxn11616 | NADPH + O2 + H+ + 19-Hydroxyandrostenedione => 2 H2O + NADP + 19-Oxoandrostendione
rxn11617 | rxn11617 | O2 + 19-Hydroxytestosterone + AH2 <=> 2 H2O + A + 19-Oxotestosterone | not balanced as written (MI:H:2/N:1/R:1)
rxn11629 | rxn11629 | H+ + 3-Sulfinopyruvate <=> Pyruvate + Sulfur dioxide
rxn11705 | rxn11705 | Indole-3-acetaldoxime <=> S-(Indolylmethylthiohydroximoyl)-L-cysteine | not balanced as written (MI:C:3/H:5/N:1/O:2/S:1)
rxn11708 | rxn11708 | 3'-N-Debenzoyl-2'-deoxytaxol => Baccatin III | not balanced as written (MI:C:9/H:10/N:1/O:1|CI:1)
rxn11709 | rxn11709 | 3'-N-Debenzoyl-2'-deoxytaxol => 3'-N-Debenzoyltaxol | not balanced as written (MI:O:1)
rxn11785 | cytochrome P450, CYP711 clan  [SP:A8ITR3_CHLRE] | Irinotecan => NPC | also called cytochrome P450, CYP711 clan [SP:A8ITR3_CHLRE]; not balanced as written (MI:C:-5/H:-8)
rxn11793 | rxn11793 | Morphine => Normorphine | not balanced as written (MI:C:-1/H:-2)
rxn11823 | rxn11823 | 2,6-DMA => Monoethylglycinexylidide | not balanced as written (MI:C:-4/H:-8/N:-1/O:-1|CI:-1)
rxn11830 | rxn11830 | 2,6-DMA <=> 2-Amino-3-methylbenzate | not balanced as written (MI:C:12/H:33/N:6/O:5/S:1|CI:3)
rxn11833 | rxn11833 | 2-Phenyl-1,3-propanediol monocarbamate => Felbamate | not balanced as written (MI:C:-1/H:-1/N:-1/O:-1)
rxn11836 | rxn11836 | Atropaldehyde => 3-Carbamoyl-2-phenylpropionaldehyde | not balanced as written (MI:C:-1/H:-3/N:-1/O:-2)
rxn11839 | rxn11839 | 5-Phenyl-1,3-oxazinane-2,4-dione => 3-Carbamoyl-2-phenylpropionic acid | not balanced as written (MI:H:1/O:1|CI:-1)
rxn11882 | rxn11882 | (+)-delta-Cadinene => Gossypol | not balanced as written (MI:C:15/H:6/O:8)
rxn11884 | humulene cyclase | Humulene => Farnesyldiphosphate | not balanced as written (MI:H:-1/O:-7/P:-2|CI:3)
rxn11905 | rxn11905 | Car-3-ene => Geranyldiphosphate | not balanced as written (MI:H:-1/O:-7/P:-2|CI:3)
rxn11906 | rxn11906 | Geraniol => Geranyldiphosphate | not balanced as written (MI:H:1/O:-6/P:-2|CI:3)
rxn11921 | Generic lipid content reaction | 6.06e-05 phosphatidylethanolamine ditetradecanoyl + 5.57e-05 phosphatidylethanolamine dihexadecanoyl + 5.15e-05 phosphatidylethanolamine dioctadecanoyl + 5.78e-05 Phosphatidylglycerol ditetradecanoyl + 5.33e-05 Phosphatidylglycerol dihexadecanoyl + 4.95e-05 Phosphatidylglycerol dioctadecanoyl + 5.35e-05 Diisoheptadecanoylphosphatidylethanolamine + 5.35e-05 Dianteisoheptadecanoylphosphatidylethanolamine + 6.06e-05 Diisotetradecanoylphosphatidylethanolamine + 5.8e-05 Diisopentadecanoylphosphatidylethanolamine + 5.8e-05 Dianteisopentadecanoylphosphatidylethanolamine + 5.57e-05 Diisohexadecanoylphosphatidylethanolamine + 5.14e-05 Diisoheptadecanoylphosphatidylglycerol + 5.14e-05 Dianteisoheptadecanoylphosphatidylglycerol + 5.78e-05 Diisotetradecanoylphosphatidylglycerol + 5.55e-05 Diisopentadecanoylphosphatidylglycerol + 5.55e-05 Dianteisopentadecanoylphosphatidylglycerol + 5.33e-05 Diisohexadecanoylphosphatidylglycerol + 2.85e-05 Palmitoylcardiolipin (B. subtilis) + 3.11e-05 Myristoylcardiolipin (B. subtilis) + 2.63e-05 Stearoylcardiolipin (B. subtilis) + 2.74e-05 Isoheptadecanoylcardiolipin (B. subtilis) + 2.74e-05 Anteisoheptadecanoylcardiolipin (B. subtilis) + 2.97e-05 Isopentadecanoylcardiolipin (B. subtilis) + 2.97e-05 Anteisopentadecanoylcardiolipin (B. subtilis) + 2.85e-05 Isohexadecanoylcardiolipin (B. subtilis) <=> Generic lipid content | not balanced as written (MI:C:19.947/H:27.896/N:-0.001/O:0.987/P:-0.001|CI:0.001)
rxn11922 | Gram negative cell wall biosynthesis | 0.000129 lipopolysaccharide (Ecoli) + 0.000505 Peptidoglycan polymer (n subunits) <=> 0.000505 Peptidoglycan polymer (n-1 subunits) + Gram negative cell wall | not balanced as written (MI:C:19.958/H:29.929/N:-0.005/O:0.978/P:0|CI:0.001)
rxn11923 | Gram positive cell wall biosynthesis | 1.25e-05 tcam + 0.000168 Peptidoglycan polymer (n subunits) + 1.99e-05 glycerol teichoic acid (n=45), linked, unsubstituted + 1.44e-05 glycerol teichoic acid (n=45), linked, D-ala substituted + 1.07e-05 glycerol teichoic acid (n=45), linked, glucose substituted + 0.167 Lipoteichoic acid content <=> 0.000213 Peptidoglycan polymer (n-1 subunits) + Gram positive cell wall | not balanced as written (CPDFORMERROR)
rxn11940 | rxn11940 | NADH + H+ + 13(1)-Hydroxy-Mg-protoporphyrin IX 13-monomethyl ester => H2O + NAD + Mg-Protoporphyrin IX 13-monomethyl ester
rxn11941 | rxn11941 | NAD + 13(1)-Hydroxy-Mg-protoporphyrin IX 13-monomethyl ester <=> NADH + H+ + 13(1)-Oxo-Mg-protoporphyrin IX 13-monomethyl ester
rxn11942 | rxn11942 | NAD + 13(1)-Oxo-Mg-protoporphyrin IX 13-monomethyl ester <=> NADH + H+ + Divinylprotochlorophyllide
rxn12097 | rxn12097 | Colcemid => N-Formyldemecolcine | not balanced as written (MI:C:-1/H:1/O:-1|CI:1)
rxn12136 | rxn12136 | NADPH + 3 H+ + H2 + 2 Cinchoninone <=> NADP + Cinchonine + Cinchonidine
rxn12137 | rxn12137 | NADPH + 3 H+ + H2 + 2 Quinidinone <=> NADP + Quinine + Quinidine
rxn12142 | rxn12142 | Geraniol => Iridodial | not balanced as written (MI:H:-2/O:1)
rxn12148 | rxn12148 | Cholesterol => 26-Hydroxycholesterol | not balanced as written (MI:O:1)
rxn12192 | protein synthesis reaction | 4.2 ATP + 0.05 L-Lysyl-tRNA + 0.13 L-Alanyl-tRNA + 0.07 L-Leucyl-tRNA + 0.03 L-Arginyl-tRNA + 0.04 Gln-tRNA(Gln) + 0.2 Glycyl-tRNA(Gly) + 0.02 L-Methionyl-tRNA + 0.04 L-Seryl-tRNA(Ser) + 0.08 L-Valyl-tRNA(Val) + 0.04 L-Prolyl-tRNA(Pro) + 0.02 L-Tyrosyl-tRNA(Tyr) + 0.04 L-Aspartyl-tRNA(Asp) + 0.04 L-Glutamyl-tRNA-Glu + 0.01 L-Histidyl-tRNA(His) + 0.05 L-Threonyl-tRNA(Thr) + 0.02 L-Cysteinyl-tRNA(Cys) + 0.05 L-Isoleucyl-tRNA(Ile) + 0.04 Asn-tRNA(Asn) + 0.02 L-Phenylalanyl-tRNA(Phe) + 0.01 L-Tryptophanyl-tRNA(Trp) <=> 4.2 ADP + 4.2 Phosphate + 0.0988 Protein + 0.02 tRNA(Tyr) + 0.13 tRNA(Ala) + 0.03 tRNA(Arg) + 0.04 tRNA(Asn) + 0.04 tRNA(Asp) + 0.02 tRNA(Cys) + 0.04 tRNA(Gln) + 0.04 tRNA-Glu + 0.2 tRNA(Gly) + 0.01 tRNA(His) + 0.05 tRNA(Ile) + 0.07 tRNA(Leu) + 0.05 tRNA(Lys) + 0.02 tRNA(Met) + 0.02 tRNA(Phe) + 0.04 tRNA(Pro) + 0.04 tRNA(Ser) + 0.05 tRNA(Thr) + 0.01 tRNA(Trp) + 0.08 tRNA(Val) | not balanced as written (MI:C:-10.825/H:-15.617/N:2.048/O:-9.854/P:-2/R:-1.422/S:-0.040|CI:-3.160)
rxn12196 | malate dehydrogenase (acceptor) | L-Malate + Q <=> Oxaloacetate + QH2
rxn12199 | pyrroloquinoline-quinone oxidation | PQQH2 <=> 2 H+ + Pyrroloquinoline-quinone | not balanced as written (CI:2)
rxn12200 | glucose dehydrogenase [pyrroloquinoline-quinone] | D-Glucose + Pyrroloquinoline-quinone => Gluconolactone + PQQH2
rxn12212 | fad oxidation | FADH2 + Q <=> FAD + QH2
rxn12214 | cofactor assembly | 0.07 NAD + 0.07 NADP + 0.08 CoA + 0.07 FAD + 0.08 Pyridoxal phosphate + 0.08 S-Adenosyl-L-methionine + 0.08 Heme + 0.07 FMN + 0.08 TPP + 0.08 Tetrahydrofolate + 0.08 Siroheme + 0.08 Bactoprenyl diphosphate + 0.08 Q <=> 0.61 generic cofactor molecule (mass) | not balanced as written (CPDFORMERROR)
rxn12215 | 5-methyltetrahydropteroyltri-l-glutamate synthesis | NADH + L-Serine + H+ + Tetrahydropteroyltri-L-glutamate <=> H2O + NAD + Glycine + 5-Methyltetrahydropteroyltri-L-glutamate
rxn12216 | folylpolyglutamate synthase | 2 ATP + 2 L-Glutamate + Tetrahydrofolate <=> 2 ADP + 2 Phosphate + 2 H+ + Tetrahydropteroyltri-L-glutamate
rxn12218 | ferrochelatase | Fe + Protoporphyrin => Heme + 2 H+ | not balanced as written (CI:2)
rxn12219 | R_Protoporphyrinogen_IX_oxygen_oxidoreductase | O2 + ProtoporphyrinogenIX <=> 2 H2O + 2 H+ + Protoporphyrin | also called protoporphyrinogen oxidase; not balanced as written (CI:2)
rxn12220 | coproporphyrinogen oxidase | 2 O2 + 2 H+ + CoproporphyrinogenIII => 2 CO2 + 2 H2O2 + ProtoporphyrinogenIX | also called coproporphyrinogen III oxidase (O2 required)
rxn12221 | sirohydrochlorin ferrochelatase | Fe + Sirohydrochlorin <=> 2 H+ + Siroheme | not balanced as written (CI:2)
rxn12223 | 4- (phosphohydroxy)-l-threonine dehydrogenase | 3-Amino-2-oxopropyl phosphate => NAD + 4-(Phosphonooxy)-threonine | not balanced as written (MI:C:-22/H:-27/N:-7/O:-16/P:-2|CI:2)
rxn12224 | 2-octaprenyl-6-methoxyphenol hydroxylase | O2 + 2-Octaprenyl-6-methoxyphenol => H2O + 2-Octaprenyl-6-methoxy-1,4-benzoquinone
rxn12226 | 2-octaprenyl-3-methyl-6-methoxy-1,4-benzoquinol hydroxylase | O2 + 2-Octaprenyl-3-methyl-6-methoxy-1,4-benzoquinone => 2-Octaprenyl-3-methyl-5-hydroxy-6-methoxy-1,4-benzoquinone | not balanced as written (MI:O:-1)
rxn12227 | 3,4-dihydroxyphenylpropionate coa ligase | ATP + CoA + H+ + Dihydrocaffeic acid <=> PPi + AMP + 3,4-dihydroxyphenylpropionyl-coa
rxn12228 | 3,4-dihydroxyphenylpropionyl-coa dehydrogenase | FAD + 3,4-dihydroxyphenylpropionyl-coa <=> H+ + Caffeoyl-CoA + FADH2
rxn12229 | propionaldoxime aldoxime dehydratase | propane aldoxime <=> H2O + propane nitrile | not balanced as written (MI:C:-3/H:-4/N:-2/O:-3)
rxn12230 | propanamide amidase | H2O + propane amide <=> NH3 + Propionate
rxn12231 | propane nitrile hydratase | H2O + propane nitrile <=> propane amide
rxn12232 | octanal monooxygenase (fmn-linked) | O2 + 1-Octanal + FMNH2 => H2O + FMN + H+ + octanoate
rxn12233 | octane-1 monooxygenase | NADH + O2 + H+ + Octane => H2O + NAD + 1-Octanol
rxn12237 | benzylacetate esterase | H2O + benzylacetate => Acetate + H+ + Phenylcarbinol | dG'0 -6.9 +/- 0.6 kcal/mol (eQuilibrator)
rxn12238 | 4-hydroxybenzylacetate esterase | H2O + 4-hydroxybenzylacetate <=> Acetate + H+ + 4-Hydroxy-benzylalcohol
rxn12239 | 4-hydroxy-benzyl-alcohol dehydrogenase | NAD + 4-Hydroxy-benzylalcohol <=> NADH + H+ + p-Hydroxybenzaldehyde | dG'0 6.7 +/- 0.3 kcal/mol (eQuilibrator)
rxn12240 | 3,4-dihydroxyphenyl-beta-hydroxypropionyl-coa lyase | 3,4-dihydroxyphenyl-beta-hydroxypropionyl-coa <=> Acetyl-CoA + Protocatechuatealdehyde | not balanced as written (MI:C:1/H:1|CI:-1)
rxn12241 | caffeoyl-coa lyase | H2O + H+ + Caffeoyl-CoA <=> 3,4-dihydroxyphenyl-beta-hydroxypropionyl-coa
rxn12242 | protocatechualdehyde dehydrogenase | H2O + NAD + Protocatechuatealdehyde <=> NADH + Protocatechuate | not balanced as written (MI:C:-1/H:-4|CI:-2)
rxn12247 | coumaryl-coa lyase | H2O + H+ + 4-Coumaroyl-CoA <=> 4-hydroxyphenyl-beta-hydroxypropionyl-coa
rxn12248 | 4-hydroxyphenyl-beta-hydroxypropionyl-coa lyase | 4-hydroxyphenyl-beta-hydroxypropionyl-coa <=> Acetyl-CoA + H+ + p-Hydroxybenzaldehyde
rxn12249 | pimeloyl-coa dehydrogenase | FADH2 + 6-Carboxyhex-2-enoyl-CoA => FAD + Pimeloyl-CoA
rxn12250 | dicarboxylate enoyl-coa hydratase (c10:0) | H2O + trans-9-carboxynon-2-enoyl-coa <=> 9-carboxy-3-hydroxynonanoyl-coa | not balanced as written (CPDFORMERROR)
rxn12251 | dicarboxylate hydroxyacyl-coa dehydrogenase (c10:0) | NAD + 9-carboxy-3-hydroxynonanoyl-coa <=> NADH + 9-carboxy-3-oxononanoyl-coa | not balanced as written (CPDFORMERROR)
rxn12252 | dicarboxylate 3oxoacyl-coa thiolase (c10:0) | CoA + 9-carboxy-3-oxononanoyl-coa <=> Acetyl-CoA + 7-carboxyheptanoyl-coa | not balanced as written (CPDFORMERROR)
rxn12253 | dicarboxylate acyl-coa dehydrogenase (c10:0) | FAD + 9-carboxynonanoyl-coa <=> FADH2 + trans-9-carboxynon-2-enoyl-coa | not balanced as written (CPDFORMERROR)
rxn12254 | dicarboxylate acyl coa transferase (c10:0) | ATP + CoA + sebacate <=> PPi + AMP + 9-carboxynonanoyl-coa | not balanced as written (CPDFORMERROR)
rxn12255 | dicarboxylate enoyl-coa hydratase (c5:0) | H2O + Glutaconyl-1-CoA <=> 4-carboxy-3-hydroxybutanoyl-coa | not balanced as written (CPDFORMERROR)
rxn12256 | dicarboxylate hydroxyacyl-coa dehydrogenase (c5:0) | NAD + 4-carboxy-3-hydroxybutanoyl-coa <=> NADH + 4-carboxy-3-oxobutanoyl-coa | not balanced as written (CPDFORMERROR)
rxn12257 | dicarboxylate 3oxoacyl-coa thiolase (c5:0) | CoA + 4-carboxy-3-oxobutanoyl-coa <=> Acetyl-CoA + Malonyl-CoA | not balanced as written (CPDFORMERROR)
rxn12258 | dicarboxylate enoyl-coa hydratase (c8:0) | H2O + trans-7-carboxyhept-2-enoyl-coa <=> 7-carboxy-3-hydroxyheptanoyl-coa | not balanced as written (MI:C:-21/H:-33/N:-7/O:-17/P:-3/S:-1|CI:3)
rxn12259 | dicarboxylate hydroxyacyl-coa dehydrogenase (c8:0) | NAD + H+ + 7-carboxy-3-hydroxyheptanoyl-coa <=> NADH + 7-carboxy-3-oxoheptanoyl-coa | not balanced as written (CI:-2)
rxn12260 | dicarboxylate 3oxoacyl-coa thiolase (c8:0) | CoA + 7-carboxy-3-oxoheptanoyl-coa <=> Acetyl-CoA + Adipyl-CoA | not balanced as written (MI:C:20/H:31/N:7/O:17/P:3/S:1|CI:-5)
rxn12261 | dicarboxylate acyl-coa dehydrogenase (c8:0) | FAD + 2 H+ + 7-carboxyheptanoyl-coa <=> FADH2 + trans-7-carboxyhept-2-enoyl-coa | not balanced as written (CI:-2)
rxn12262 | dicarboxylate acyl coa transferase (c8:0) | ATP + CoA + suberate <=> PPi + AMP + 7-carboxyheptanoyl-coa | not balanced as written (MI:C:1/H:-2|CI:2)
rxn12263 | glutarate--coa ligase | ATP + CoA + Glutarate <=> PPi + AMP + Glutaryl-CoA | dG'0 -3.2 +/- 1.6 kcal/mol (dGPredictor)
rxn12264 | GLUTARYL-COA-DEHYDROG-RXN | FADH2 + Glutaconyl-1-CoA => FAD + Glutaryl-CoA | also called glutaryl-coa dehydrogenase
rxn12265 | enoyl-coa hydratase (c14:0) | H2O + (2E)-Tetradecenoyl-[acp] <=> (S)-3-Hydroxytetradecanoyl-CoA | not balanced as written (MI:C:10/H:11/N:5/O:9/P:2/R:-1|CI:-2)
rxn12266 | acyl-coa dehydrogenase (c14:0) | FAD + Myristoyl-CoA <=> FADH2 + (2E)-Tetradecenoyl-[acp] | not balanced as written (MI:C:-10/H:-11/N:-5/O:-9/P:-2/R:1|CI:2)
rxn12267 | enoyl-coa hydratase (c14:1(c5)) | H2O + trans,cis-tetradec-2,4-enoyl-coa <=> cis-3-hydroxytetradec-4-enoyl-coa | not balanced as written (CPDFORMERROR)
rxn12268 | hydroxyacyl-coa dehydrogenase (c14:1(c5)) | NAD + cis-3-hydroxytetradec-4-enoyl-coa <=> NADH + cis-3-oxotetradec-4-enoyl-coa | not balanced as written (CPDFORMERROR)
rxn12269 | 3oxoacyl-coa thiolase (c14:1(c5)) | CoA + cis-3-oxotetradec-4-enoyl-coa <=> Acetyl-CoA + (3Z)-Dodecenoyl-CoA | not balanced as written (CPDFORMERROR)
rxn12270 | acyl-coa dehydrogenase (c14:1(c5)) | FAD + cis-tetradec-4-enoyl-coa <=> FADH2 + trans,cis-tetradec-2,4-enoyl-coa | not balanced as written (CPDFORMERROR)
rxn12271 | acyl coa transferase (c14:1(c5)) | ATP + CoA + cis-tetradec-4-enoate <=> PPi + AMP + cis-tetradec-4-enoyl-coa | not balanced as written (CPDFORMERROR)
rxn12272 | enoyl-coa hydratase (c16:1(c7)) | H2O + trans,cis-hexadec-2,7-enoyl-coa <=> cis-3-hydroxyhexadec-7-enoyl-coa | not balanced as written (CPDFORMERROR)
rxn12273 | hydroxyacyl-coa dehydrogenase (c16:1(c7)) | NAD + cis-3-hydroxyhexadec-7-enoyl-coa <=> NADH + cis-3-oxohexadec-7-enoyl-coa | not balanced as written (CPDFORMERROR)
rxn12274 | 3oxoacyl-coa thiolase (c16:1(c7)) | CoA + cis-3-oxohexadec-7-enoyl-coa <=> Acetyl-CoA + cis-tetradec-4-enoyl-coa | not balanced as written (CPDFORMERROR)
rxn12275 | acyl-coa dehydrogenase (c16:1(c7)) | FAD + cis-hexadec-7-enoyl-coa <=> FADH2 + trans,cis-hexadec-2,7-enoyl-coa | not balanced as written (CPDFORMERROR)